Pathway figure: In search of biomarkers for leprosy by unraveling the host immune response to Mycobacterium leprae
Paper: In search of biomarkers for leprosy by unraveling the host immune response to Mycobacterium leprae . Anouk van Hooij, et al. Immunol Rev. 2021 May;301(1):175-192. PMC8251784, F4
Candidate Homo sapiens genes, from OCR of the figure and alias matching: NOD2, IL32, CD4, CD207

Caption: Modulation of dendritic cells by M leprae. Monocytes can differentiate to dendritic cells via an IL‐4/GM‐CSF and IL‐32–independent pathway. DCs present antigens via MHC class II to CD4 T‐cells and via MHC class I to CD8 T‐cells. M leprae/PGL‐I downregulates the expression of MHC molecules, resulting in less T‐cell priming. MMP‐II, another cell‐wall antigen of M leprae, induces the production of IFN‐γ by CD4 and CD8 T‐cells via DCs. The production of IL‐12 by DCs stimulates the production of IFN‐γ by T‐cells; in lepromatous patients, the IL‐12 production in response to M leprae is weak. IL‐10 produced by monocytes in response to M leprae inhibits IL‐32, blocking the differentiation to DCs, resulting in less IL‐12. In the absence of IL‐10, IL‐32 is upregulated in monocytes upon the recognition of muramyl dipeptides (MDP) from M. leprae via NOD2. Langerhans cells (LCs) reside in the skin or mucosa and uniquely express langerin (CD207). IFN‐γ treatment of M leprae–infected Langerhans cells induces autophagy and increases the production of cathelicidin, required to activate the antimicrobial activity in these cells. The increased autophagy in LCs enables the degradation of M leprae, releasing antigens for the presentation to resident T cells
